ISR outcomes and therapeutic implications in stem cell biology
The Yin–Yang of Stress and Senescence: Integrated Stress Response and SASP Crosstalk in Stem Cell Fate, Regeneration, and Disease. Douglas M. Ruden, et al. Biocell. 2026;50(1). PMC12952897, F3

ISR outcomes and therapeutic implications in stem cell biology. The integrated stress response (ISR) pathway is shown with its four major stress-sensing kinases: PERK (endoplasmic reticulum stress), GCN2 (amino acid deprivation), PKR (viral dsRNA), and HRI (oxidative stress/heme depletion). These converge on phosphorylation of eIF2α, attenuating global protein synthesis while enabling ATF4-driven transcription. Pharmacological intervention points are highlighted: PERK inhibitors (e.g., GSK2606414, AMG44) block maladaptive ER stress; GCN2 modulators (e.g., tryptophan mimetics) tune amino acid–responsive signaling; HRI activators augment protective antioxidant programs; ISRIB rescues translation by antagonizing phospho-eIF2α effects at eIF2B. Disease contexts are illustrated as modules branching from stem cell populations: hematopoietic stem cells (HSCs; bone marrow failure, leukemia stem cells), neural stem cells (NSCs; neurodegeneration, repair), and epithelial stem cells (epidermal/intestinal; regeneration, cancer). Therapeutic goals are represented with icons: a shield symbolizes preservation of healthy stem cells, while a target indicates selective elimination of malignant or senescent cells. This schematic emphasizes how ISR and SASP modulation can be tailored to context, either protecting regenerative potential or suppressing pathological outcomes. Abbreviations: integrated stress response (ISR); senescence-associated secretory phenotype (SASP); eukaryotic initiation factor 2 alpha (eIF2α), Protein Kinase RNA-Like ER Kinase (PERK), General control nonderepressible 2 (GCN2), protein kinase R (PKR), heme-regulated inhibitor (HRI), activating transcription factor 4,5 (ATF4,5), C/EBP Homologous Protein (CHOP), hematopoetic stem cell (HSC), neural stem cell (NSC), intestinal stem cell (ISC), epithelial stem cell (EpSC), ISR InhiBitor (ISRIB), Janus kinase (JAK), signal transducer and activator of transcription (STAT), Wingless-related integration site (Wnt), Mechanistic target of rapamycin kinase (mTOR), nuclear factor kappa-light-chain-enhancer of activated B cells (NF-κB). ChatGPT5 was used to make early versions of the figures, which were improved with Photoshop

Text mining of the figure suggests these Homo sapiens genes: EIF2A, ATF4, ATF5, MTOR
Text mining of the figure suggests these Mus musculus genes: Eif2a, Atf4, Atf5, Mtor
